2-Naphthylamine
Mus musculus, Comparative Toxicogenomics Database, MeSH D015081

Interactions in context:
- CYP4B1 protein results in increased metabolism of 2-Naphthylamine (PMID 9310344)
- SULT4A1 protein results in increased metabolism of 2-Naphthylamine (PMID 12039030)
